# Anatomical Therapeutic Chemical (ATC) Classification (part 3 of 15)
KEGG BRITE hierarchy br08303

## B BLOOD AND BLOOD FORMING ORGANS
        D12421 Freeze-dried activated human blood coagulation factor VII concentrate containing factor X
      B02BD04 Coagulation factor IX [DG:DG00171]
        D08797 Freeze-dried human blood-coagulation factor IX
        D08794 Human blood-coagulation factor IX complex, dried
        D05201 Nonacog alfa (USAN/INN)
        D10401 Trenonacog alfa (USAN/INN)
        D10522 Eftrenonacog alfa (INN)
        D10538 Nonacog gamma (INN)
        D10757 Nonacog beta pegol (INN)
        D10770 Albutrepenonacog alfa (INN)
      B02BD05 Coagulation factor VII [DG:DG00172]
        D00172 Eptacog alfa (INN)
        D10139 Vatreptacog alfa (activated) (genetical recombination) (JAN)
      B02BD06 von Willebrand factor and coagulation factor VIII in combination
      B02BD07 Coagulation factor XIII
        D08802 Human blood-coagulation factor XIII fraction, dried
      B02BD08 Coagulation factor VIIa
        D00172 Eptacog alfa (INN)
      B02BD10 von Willebrand factor
        D08681 Vonicog alfa (USAN)
      B02BD11 Catridecacog
        D10532 Catridecacog (INN)
      B02BD13 Coagulation factor X
      B02BD14 Susoctocog alfa
      B02BD15 Valoctocogene roxaparvovec
        D12434 Valoctocogene roxaparvovec (USAN/INN)
      B02BD16 Etranacogene dezaparvovec
        D12500 Etranacogene dezaparvovec (USAN/INN)
      B02BD17 Fidanacogene elaparvovec
        D12908 Fidanacogene elaparvovec (USAN/INN)
      B02BD18 Arvenacogene sanparvovec
      B02BD30 Thrombin [DG:DG00169]
        D00090 Thrombin (JP19/USP/INN)
        D09016 Thrombin alfa (USAN/INN)
    B02BX Other systemic hemostatics
      B02BX01 Etamsylate
        D01282 Ethamsylate (USAN)
      B02BX02 Carbazochrome [DG:DG00173]
        D01864 Carbazochrome (JAN/INN)
        D01525 Carbazochrome sodium sulfonate hydrate (JP19)
      B02BX03 Batroxobin
        D03352 Batroxobin (JAN/INN)
      B02BX04 Romiplostim
        D08990 Romiplostim (USAN/INN)
      B02BX05 Eltrombopag [DG:DG03297]
        D03978 Eltrombopag olamine (JAN/USAN)
        D12815 Eltrombopag choline
      B02BX06 Emicizumab
        D10821 Emicizumab (USAN/INN)
      B02BX07 Lusutrombopag
        D10476 Lusutrombopag (JAN/USAN/INN)
      B02BX08 Avatrombopag [DG:DG01976]
        D10306 Avatrombopag (USAN/INN)
        D10307 Avatrombopag maleate (JAN/USAN)
      B02BX09 Fostamatinib [DG:DG01419]
        D09347 Fostamatinib (USAN)
        D09348 Fostamatinib disodium (USAN)
      B02BX10 Concizumab
        D11847 Concizumab (USAN)
      B02BX11 Marstacimab
        D11261 Marstacimab (USAN)
      B02BX12 Fitusiran
        D11810 Fitusiran sodium (JAN)
B03 ANTIANEMIC PREPARATIONS
  B03A IRON PREPARATIONS
    B03AA Iron bivalent, oral preparations
      B03AA01 Ferrous glycine sulfate
        D08016 Ferrous sulfate glycine
      B03AA02 Ferrous fumarate
        D01194 Ferrous fumarate (JAN/USP)
      B03AA03 Ferrous gluconate
        D02394 Ferrous gluconate (USP)
      B03AA04 Ferrous carbonate
      B03AA05 Ferrous chloride
      B03AA06 Ferrous succinate
        D08015 Ferrous succinate
      B03AA07 Ferrous sulfate [DG:DG00174]
        D01725 Ferrous sulfate (USP)
        D04172 Ferrous sulfate, dried (USP)
      B03AA08 Ferrous tartrate
      B03AA09 Ferrous aspartate
      B03AA10 Ferrous ascorbate
      B03AA11 Ferrous iodine
      B03AA12 Ferrous sodium citrate
        D03275 Sodium ferrous citrate (JAN)
    B03AB Iron trivalent, oral preparations
      B03AB01 Ferric sodium citrate
      B03AB02 Saccharated iron oxide
        D04616 Iron sucrose (USP)
      B03AB03 Sodium feredetate
        D07145 Sodium feredetate (INN)
      B03AB04 Ferric hydroxide
      B03AB05 Ferric oxide polymaltose complexes
        D07424 Dextriferron (INN)
      B03AB07 Chondroitin sulfate-iron complex
        D04945 Chondroitin sulfate and iron colloid
      B03AB08 Ferric acetyl transferrin
      B03AB09 Ferric proteinsuccinylate
      B03AB10 Ferric maltol
        D10833 Ferric maltol (JAN/USAN/INN)
    B03AC Iron, parenteral preparations
    B03AD Iron in combination with folic acid
      B03AD01 Ferrous amino acid complex and folic acid
      B03AD02 Ferrous fumarate and folic acid
      B03AD03 Ferrous sulfate and folic acid
      B03AD04 Ferric oxide polymaltose complexes and folic acid
      B03AD05 Ferrous gluconate and folic acid
    B03AE Iron in other combinations
      B03AE01 Iron, vitamin B12 and folic acid
      B03AE02 Iron, multivitamins and folic acid
      B03AE03 Iron and multivitamins
      B03AE04 Iron, multivitamins and minerals
      B03AE10 Various combinations
  B03B VITAMIN B12 AND FOLIC ACID
    B03BA Vitamin B12 (cyanocobalamin and analogues)
      B03BA01 Cyanocobalamin
        D00166 Cyanocobalamin (JP19/USP/INN)
      B03BA02 Cyanocobalamin tannin complex
      B03BA03 Hydroxocobalamin [DG:DG00175]
        D01027 Hydroxocobalamin (JAN/USP/INN)
        D02707 Hydroxocobalamin acetate (JP19)
        D04929 Hydroxocobalamin hydrochloride (JAN)
      B03BA04 Cobamamide
        D00042 Cobamamide (JAN/INN)
      B03BA05 Mecobalamin
        D03246 Mecobalamin (JP19/USAN)
      B03BA51 Cyanocobalamin, combinations
      B03BA53 Hydroxocobalamin, combinations
    B03BB Folic acid and derivatives
      B03BB01 Folic acid [DG:DG00176]
        D00070 Folic acid (JP19/USP/INN)
        D07985 Folate sodium
      B03BB51 Folic acid, combinations
  B03X OTHER ANTIANEMIC PREPARATIONS
    B03XA Other antianemic preparations
      B03XA01 Erythropoietin [DG:DG00177]
        D03231 Epoetin alfa (USAN/INN)
        D03232 Epoetin beta (USAN/INN)
        D04032 Epoetin delta (USAN)
        D10000 Epoetin epsilon (INN)
        D10846 Epoetin theta (INN)
        D10847 Epoetin zeta (INN)
      B03XA02 Darbepoetin alfa
        D03651 Darbepoetin alfa (USAN/INN)
      B03XA03 Methoxy polyethylene glycol-epoetin beta
        D09998 Epoetin beta pegol (genetical recombination) (JAN)
      B03XA04 Peginesatide [DG:DG00178]
        D09946 Peginesatide (USAN/INN)
        D09947 Peginesatide acetate (JAN/USAN)
      B03XA05 Roxadustat
        D10593 Roxadustat (JAN/USAN/INN)
      B03XA06 Luspatercept
        D11701 Luspatercept (USAN/INN)
      B03XA07 Daprodustat
        D10874 Daprodustat (JAN/USAN/INN)
      B03XA08 Vadadustat
        D11078 Vadadustat (JAN/USAN/INN)
      B03XA09 Molidustat [DG:DG03157]
        D12122 Molidustat (USAN/INN)
        D11273 Molidustat sodium (JAN/USAN)
      B03XA10 Efepoetin alfa
        D13016 Efepoetin alfa (INN)
B05 BLOOD SUBSTITUTES AND PERFUSION SOLUTIONS
  B05A BLOOD AND RELATED PRODUCTS
    B05AA Blood substitutes and plasma protein fractions
      B05AA01 Albumin [DG:DG00179]
        D02792 Albumin human (USP)
        D02788 Albumin aggregated (USAN)
        D05424 Human serum albumin (genetical recombination) (JAN)
      B05AA02 Other plasma protein fractions
        D05526 Plasma protein fraction (USP)
      B05AA03 Fluorocarbon blood substitutes
      B05AA05 Dextran [DG:DG00180]
        D00060 Dextran 1 (USP)
        D02047 Dextran sulfate sodium (JAN)
        D02141 Iron dextran (USP)
        D03343 Dextran sulfate sodium sulfur 5 (JP19)
        D06539 Dextran 40 (JP19/USP)
        D06540 Dextran 70 (JP19/USP)
        D06541 Dextran 75 (USAN)
      B05AA06 Gelatin agents [DG:DG00181]
        D00115 Gelatin (JP19/NF)
        D06426 Purified gelatin (JP19)
        D06428 Gelatin film, absorbable
        D06429 Gelatin sponge, absorbable
      B05AA07 Hydroxyethylstarch
        D03335 Hetastarch (USAN)
      B05AA08 Hemoglobin crosfumaril
        D04421 Hemoglobin crosfumaril (USAN/INN)
      B05AA09 Hemoglobin raffimer
        D04426 Hemoglobin raffimer (USAN)
      B05AA10 Hemoglobin glutamer (bovine) [DG:DG00182]
        D04422 Hemoglobin glutamer-200 (bovine) (USAN)
        D04423 Hemoglobin glutamer-250 (bovine) (USAN)
    B05AX Other blood products
      B05AX01 Erythrocytes
      B05AX02 Thrombocytes
      B05AX03 Blood plasma
      B05AX04 Stem cells from umbilical cord blood
        D13157 Dorocubicel (USAN/INN)
  B05B I.V. SOLUTIONS
    B05BA Solutions for parenteral nutrition
      B05BA01 Amino acids
      B05BA02 Fat emulsions
      B05BA03 Carbohydrates
      B05BA04 Protein hydrolysates
        D05643 Protein hydrolysate (USP)
      B05BA10 Combinations
    B05BB Solutions affecting the electrolyte balance
      B05BB01 Electrolytes
      B05BB02 Electrolytes with carbohydrates
      B05BB03 Trometamol
        D00396 Tromethamine (USP)
      B05BB04 Electrolytes in combination with other drugs
    B05BC Solutions producing osmotic diuresis
      B05BC01 Mannitol
        D00062 Mannitol (USP)
      B05BC02 Carbamide [DG:DG00183]
        D00023 Urea (JP19/USP)
        D03383 Carbamide peroxide (USP)
  B05C IRRIGATING SOLUTIONS
    B05CA Antiinfectives
      B05CA01 Cetylpyridinium [DG:DG00184]
        D07666 Cetylpyridinium (DCF)
        D01062 Cetylpyridinium chloride (USP)
      B05CA02 Chlorhexidine [DG:DG00001]
        D07668 Chlorhexidine (INN)
        D00858 Chlorhexidine gluconate (JP19/USP)
        D01345 Chlorhexidine hydrochloride (JP19/USP)
        D03463 Chlorhexidine phosphanilate (USAN)
        D07669 Chlorhexidine acetate (USP)
      B05CA03 Nitrofural
        D00862 Nitrofurazone (USP)
      B05CA04 Sulfamethizole
        D00870 Sulfamethizole (JP19/USP/INN)
      B05CA05 Taurolidine
        D07146 Taurolidine (INN)
      B05CA06 Mandelic acid [DG:DG00185]
        C01983 (R)-Mandelate
        C01984 (S)-Mandelate
      B05CA07 Noxytiolin
        D07426 Noxytiolin (INN)
      B05CA08 Ethacridine lactate [DG:DG00186]
        D01248 Acrinol hydrate (JP19)
      B05CA09 Neomycin [DG:DG00003]
        D08260 Neomycin (INN)
        D01618 Neomycin sulfate (USP)
        D05141 Neomycin palmitate (USAN)
        D05142 Neomycin undecylenate (USAN)
      B05CA10 Combinations
    B05CB Salt solutions
      B05CB01 Sodium chloride
        D02056 Sodium chloride (JP19/USP)
      B05CB02 Sodium citrate [DG:DG00187]
        D05855 Sodium citrate (USP)
        D01781 Sodium citrate hydrate (JP19)
      B05CB03 Magnesium citrate
        D03265 Magnesium citrate (JAN/USP)
      B05CB04 Sodium bicarbonate
        D01203 Sodium bicarbonate (JP19/USP)
      B05CB10 Combinations
    B05CX Other irrigating solutions
      B05CX01 Glucose [DG:DG00188]
        D00009 Glucose (JP19)
        D02325 Dextrose (USP)
      B05CX02 Sorbitol
        D00096 Sorbitol solution (USP)
      B05CX03 Glycine
        D00011 Glycine (JP19/USP)
      B05CX04 Mannitol
        D00062 Mannitol (USP)
      B05CX10 Combinations
  B05D PERITONEAL DIALYTICS
    B05DA Isotonic solutions
    B05DB Hypertonic solutions
  B05X I.V. SOLUTION ADDITIVES
    B05XA Electrolyte solutions
      B05XA01 Potassium chloride
        D02060 Potassium chloride (JP19/USP)
      B05XA02 Sodium bicarbonate
        D01203 Sodium bicarbonate (JP19/USP)
      B05XA03 Sodium chloride
        D02056 Sodium chloride (JP19/USP)
      B05XA04 Ammonium chloride
        D01139 Ammonium chloride (JAN/USP)
      B05XA05 Magnesium sulfate
        D01108 Magnesium sulfate (USP)
      B05XA06 Potassium phosphate, incl. combinations with other potassium salts
      B05XA07 Calcium chloride [DG:DG00137]
        C08130 Calcium chloride anhydrous
        D02256 Calcium chloride (USP)
      B05XA08 Sodium acetate
        D01779 Sodium acetate (USP)
      B05XA09 Sodium phosphate [DG:DG00077]
        D06389 Dibasic sodium phosphate hydrate (JP19)
        D05869 Sodium phosphate, dibasic (USP)
        D09000 Sodium phosphate, tribasic (NF)
      B05XA10 Magnesium phosphate
        D04836 Magnesium phosphate (USP)
      B05XA11 Magnesium chloride [DG:DG00139]
        C07755 Magnesium chloride
        D04834 Magnesium chloride (JAN/USP)
      B05XA12 Zinc chloride
        D02058 Zinc chloride (JP19/USP)
      B05XA13 Hydrochloric acid [DG:DG00110]
        D02057 Hydrochloric acid (JP19/USP)
        D04390 Dilute hydrochloric acid (JP19)
      B05XA14 Sodium glycerophosphate
        D10489 Sodium glycerophosphate (USAN)
      B05XA15 Potassium lactate
      B05XA16 Cardioplegia solutions
      B05XA17 Potassium acetate
        D01154 Potassium acetate (JAN/USP)
      B05XA18 Zinc sulfate [DG:DG00138]
        D01081 Zinc sulfate hydrate (JP19)
        D06371 Zinc sulfate (USP)
      B05XA19 Calcium gluconate [DG:DG00135]
        D00935 Calcium gluconate (USP)
        D05463 Calcium gluconate hydrate (JP19)
      B05XA20 Sodium selenite
        D10530 Sodium selenite (JAN)
      B05XA30 Combinations of electrolytes
      B05XA31 Electrolytes in combination with other drugs
    B05XB Amino acids
      B05XB01 Arginine hydrochloride [DG:DG00189]
        D01126 Arginine hydrochloride (USP)
        D06483 Arginine hydrochloride
      B05XB02 Alanyl glutamine
      B05XB03 Lysine
        D02304 Lysine (USAN/INN)
    B05XC Vitamins
    B05XX Other i.v. solution additives
      B05XX02 Trometamol
        D00396 Tromethamine (USP)
  B05Z HEMODIALYTICS AND HEMOFILTRATES
    B05ZA Hemodialytics, concentrates
    B05ZB Hemofiltrates
B06 OTHER HEMATOLOGICAL AGENTS
  B06A OTHER HEMATOLOGICAL AGENTS
    B06AA Enzymes
      B06AA02 Fibrinolysin and desoxyribonuclease
        D08752 DNase and fibrinolysin
      B06AA03 Hyaluronidase [DG:DG00190]
        D04455 Hyaluronidase (Ovine) (USP)
        D04456 Hyaluronidase (JAN/INN)
        D06604 Hyaluronidase (human recombinant) (USAN)
      B06AA04 Chymotrypsin
        D03484 Chymotrypsin (JAN/USP/INN)
      B06AA07 Trypsin
        D00056 Trypsin, crystallized (USP)
      B06AA10 Desoxyribonuclease
      B06AA55 Streptokinase, combinations
        D08530 Varidase (JAN)
    B06AB Heme products
      B06AB01 Hemin
        D10003 Hemin (JAN)
    B06AC Drugs used in hereditary angioedema
      B06AC01 C1-inhibitor, plasma derived
        D08780 Human C1 inactivator, freeze-dried concentrated
      B06AC02 Icatibant
        D04492 Icatibant acetate (JAN/USAN)
      B06AC03 Ecallantide
        D03931 Ecallantide (USAN/INN)
      B06AC04 Conestat alfa
        D10845 Conestat alfa (INN)
      B06AC05 Lanadelumab
        D11094 Lanadelumab (USAN)
      B06AC06 Berotralstat [DG:DG03079]
        D11673 Berotralstat (USAN/INN)
        D11674 Berotralstat hydrochloride (JAN/USAN)
      B06AC07 Garadacimab
        D12613 Garadacimab (INN)
      B06AC08 Sebetralstat
        D12396 Sebetralstat (JAN/USAN/INN)
      B06AC09 Donidalorsen
        D13154 Donidalorsen sodium (USAN)
    B06AX Other hematological agents
      B06AX01 Crizanlizumab
        D11480 Crizanlizumab (USAN/INN)
      B06AX02 Betibeglogene autotemcel
        D11930 Betibeglogene autotemcel (USAN/INN)
      B06AX03 Voxelotor
        D11330 Voxelotor (USAN)
      B06AX04 Mitapivat
        D11408 Mitapivat sulfate (USAN)
      B06AX05 Exagamglogene autotemcel
        D12749 Exagamglogene autotemcel (USAN/INN)
      B06AX06 Lovotibeglogene autotemcel
        D12765 Lovotibeglogene autotemcel (USAN/INN)
      B06AX07 Mozafancogene autotemcel

## C CARDIOVASCULAR SYSTEM
C01 CARDIAC THERAPY
  C01A CARDIAC GLYCOSIDES
    C01AA Digitalis glycosides [DG:DG01697]
      C01AA01 Acetyldigitoxin
        D06881 Acetyldigitoxin (INN)
      C01AA02 Acetyldigoxin
        D07555 Acetyldigoxin
      C01AA03 Digitalis leaves
        D03819 Digitalis (USP)
      C01AA04 Digitoxin
        D00297 Digitoxin (JAN/USP/INN)
      C01AA05 Digoxin
        D00298 Digoxin (JP19/USP)
      C01AA06 Lanatoside C
        D01972 Lanatoside C (JAN/INN)
      C01AA07 Deslanoside
        D01240 Deslanoside (JP19/USP/INN)
      C01AA08 Metildigoxin [DG:DG00191]
        D09847 Metildigoxin (INN)
        D02587 Metildigoxin (JP19)
      C01AA09 Gitoformate
        D07147 Gitoformate (INN)
      C01AA52 Acetyldigoxin, combinations
    C01AB Scilla glycosides
      C01AB01 Proscillaridin
        D01379 Proscillaridin (JAN/USAN/INN)
      C01AB51 Proscillaridin, combinations
    C01AC Strophanthus glycosides
      C01AC01 G-strophanthin
        D00112 G-Strophanthin (JAN)
      C01AC03 Cymarin
        C08859 Cymarin
    C01AX Other cardiac glycosides
      C01AX02 Peruvoside
  C01B ANTIARRHYTHMICS, CLASS I AND III
    C01BA Antiarrhythmics, class Ia [DG:DG01649]
      C01BA01 Quinidine [DG:DG00192]
        D08458 Quinidine (BAN)
        D00642 Quinidine gluconate (USP)
        D00643 Quinidine polygalacturonate
        D02272 Quinidine sulfate (USP)
        D08459 Quinidine phenylethylbarbiturate
      C01BA02 Procainamide [DG:DG00193]
        D08421 Procainamide (INN)
        D00477 Procainamide hydrochloride (JP19/USP)
      C01BA03 Disopyramide [DG:DG00194]
        D00303 Disopyramide (JP19/USAN/INN)
        D00637 Disopyramide phosphate (JAN/USP)
      C01BA04 Sparteine [DG:DG00195]
        D01041 Sparteine (INN)
        D02239 Sparteine sulfate (JAN/USAN)
      C01BA05 Ajmaline
        D00199 Ajmaline (JP19)
      C01BA08 Prajmaline
      C01BA12 Lorajmine
        D04774 Lorajmine hydrochloride (USAN)
      C01BA13 Hydroquinidine [DG:DG01791]
        D08048 Hydroquinidine (DCF)
        D08049 Hydroquinidine hydrochloride
      C01BA51 Quinidine, combinations excl. psycholeptics
      C01BA71 Quinidine, combinations with psycholeptics
    C01BB Antiarrhythmics, class Ib [DG:DG01651]
      C01BB01 Lidocaine [DG:DG00196]
        D00358 Lidocaine (JP19/USP/INN)
        D02086 Lidocaine hydrochloride (JAN/USP)
        D08127 Lidocaine hydrochloride monohydrate
      C01BB02 Mexiletine [DG:DG00197]
        D08215 Mexiletine (INN)
        D00639 Mexiletine hydrochloride (JP19/USP)
      C01BB03 Tocainide [DG:DG00198]
        D06172 Tocainide (USAN/INN)
        D02088 Tocainide hydrochloride (USP)
      C01BB04 Aprindine [DG:DG00199]
        D02969 Aprindine (USAN/INN)
        D01326 Aprindine hydrochloride (JP19/USAN)
    C01BC Antiarrhythmics, class Ic [DG:DG01650]
      C01BC03 Propafenone [DG:DG00200]
        D08435 Propafenone (INN)
        D00640 Propafenone hydrochloride (JP19/USP)
      C01BC04 Flecainide [DG:DG00201]
        D07962 Flecainide (INN)
        D00638 Flecainide acetate (JP19/USP)
      C01BC07 Lorcainide [DG:DG00202]
        D08020 Lorcainide (INN)
        D04778 Lorcainide hydrochloride (USAN)
      C01BC08 Encainide [DG:DG00203]
        D07894 Encainide (INN)
        D03991 Encainide hydrochloride (USAN)
      C01BC09 Ethacizine
        D10503 Ethacizine
    C01BD Antiarrhythmics, class III [DG:DG01648]
      C01BD01 Amiodarone [DG:DG00204]
        D02910 Amiodarone (USAN/INN)
        D00636 Amiodarone hydrochloride (JP19/USP)
      C01BD02 Bretylium tosilate
        D00645 Bretylium tosylate (USP)
      C01BD03 Bunaftine
        D07428 Bunaftine (INN)
      C01BD04 Dofetilide
        D00647 Dofetilide (JAN/USP/INN)
      C01BD05 Ibutilide [DG:DG00205]
        D08060 Ibutilide (INN)
        D00648 Ibutilide fumarate (USP)
      C01BD06 Tedisamil [DG:DG00206]
        D06652 Tedisamil (USAN)
        D06653 Tedisamil sesquifumarate (USAN)
      C01BD07 Dronedarone [DG:DG00207]
        D02537 Dronedarone (INN)
        D03914 Dronedarone hydrochloride (USP)
    C01BG Other antiarrhythmics, class I and III
      C01BG01 Moracizine [DG:DG00208]
        D05077 Moricizine (USAN)
        D02087 Moricizine hydrochloride (USP)
      C01BG07 Cibenzoline [DG:DG00209]
        D03492 Cifenline (USAN)
        D01455 Cifenline succinate (USAN)
      C01BG11 Vernakalant
        D06665 Vernakalant hydrochloride (USAN)
  C01C CARDIAC STIMULANTS EXCL. CARDIAC GLYCOSIDES
    C01CA Adrenergic and dopaminergic agents
      C01CA01 Etilefrine [DG:DG00210]
        D07931 Etilefrine (INN)
        D01573 Etilefrine hydrochloride (JP19)
      C01CA02 Isoprenaline [DG:DG00211]
        D08090 Isoprenaline (INN)
        D01390 Isoproterenol hydrochloride (USP)
        D02066 Isoproterenol sulfate (USP)
        D02150 l-Isoprenaline hydrochloride (JP19)
      C01CA03 Norepinephrine [DG:DG00212]
        D00076 Noradrenaline (JP19)
        D05206 Norepinephrine bitartrate (USP)
        D08284 Norepinephrine hydrochoride
        D09794 Norepinephrine hydrochloride (JAN)
      C01CA04 Dopamine [DG:DG00213]
        D07870 Dopamine (INN)
        D00633 Dopamine hydrochloride (JP19/USP)
      C01CA05 Norfenefrine [DG:DG00214]
        D08286 Norfenefrine (INN)
        D01405 Norfenefrine hydrochloride (JAN)
      C01CA06 Phenylephrine [DG:DG00215]
        D08365 Phenylephrine (INN)
        D00511 Phenylephrine hydrochloride (JP19/USP)
        D08366 Phenylephrine tartrate
        D08966 Phenylephrine bitartrate (USP)
      C01CA07 Dobutamine [DG:DG00216]
        D03879 Dobutamine (USAN/INN)
        D00632 Dobutamine hydrochloride (JP19/USP)
        D03880 Dobutamine lactobionate (USAN)
        D03881 Dobutamine tartrate (USAN)
      C01CA08 Oxedrine [DG:DG00217]
        D07148 Oxedrine (BAN)
        D08308 Oxedrine tartrate
        D08309 Oxedrine hydrochloride
      C01CA09 Metaraminol [DG:DG00218]
        D08192 Metaraminol (INN)
        D01019 Metaraminol bitartrate (JAN/USP)
      C01CA10 Methoxamine [DG:DG00219]
        D08201 Methoxamine (BAN)
        D01020 Methoxamine hydrochloride (JAN)
      C01CA11 Mephentermine [DG:DG00220]
        D08180 Mephentermine (INN)
        D01018 Mephentermine sulfate
      C01CA12 Dimetofrine
        D07149 Dimetofrine (INN)
      C01CA13 Prenalterol [DG:DG00221]
        C07533 Prenalterol
        D05606 Prenalterol hydrochloride (USAN)
      C01CA14 Dopexamine [DG:DG00222]
        D03891 Dopexamine (USAN/INN)
        D03892 Dopexamine hydrochloride (USAN)
      C01CA15 Gepefrine
        D07150 Gepefrine (INN)
      C01CA16 Ibopamine [DG:DG00223]
        D04488 Ibopamine (USAN/INN)
        D08057 Ibopamine hydrochloride
      C01CA17 Midodrine [DG:DG00224]
        D08220 Midodrine (INN)
        D01307 Midodrine hydrochloride (JP19/USP)
      C01CA18 Octopamine [DG:DG00225]
        C04227 Octopamine
        D00178 Octopamine hydrochloride (JAN)
      C01CA19 Fenoldopam [DG:DG00226]
        D07946 Fenoldopam (INN)
        D00613 Fenoldopam mesylate (USP)
      C01CA21 Cafedrine
        D07151 Cafedrine (BAN)
      C01CA22 Arbutamine
        D02976 Arbutamine hydrochloride (USAN)
      C01CA23 Theodrenaline
        D07155 Theodrenaline (INN)
      C01CA24 Epinephrine [DG:DG00013]
        D00095 Epinephrine (USP/INN)
        D00996 Epinephrine hydrochloride (JAN)
        D02149 Epinephrine bitartrate (USP)
      C01CA25 Amezinium metilsulfate
        D01304 Amezinium metilsulfate (JAN)
      C01CA26 Ephedrine [DG:DG00227]
        D00124 Ephedrine (USP)
        D01386 Ephedrine hydrochloride (JP19/USP)
        D04018 Ephedrine sulfate (USP)
      C01CA27 Droxidopa
        D01277 Droxidopa (JP19/USAN/INN)
      C01CA28 Centhaquine [DG:DG03144]
        D11974 Centhaquine (USAN)
        D11975 Centhaquine citrate (USAN)
      C01CA30 Combinations
      C01CA51 Etilefrine, combinations
    C01CE Phosphodiesterase inhibitors
      C01CE01 Amrinone [DG:DG00228]
        D00231 Inamrinone (USP)
        D02084 Inamrinone ethylenelactate
      C01CE02 Milrinone [DG:DG00229]
        D00417 Milrinone (JAN/USP/INN)
        D02085 Milrinone lactate
      C01CE03 Enoximone
        D04004 Enoximone (USAN/INN)
      C01CE04 Bucladesine [DG:DG00230]
        D07546 Bucladesine (INN)
        D01238 Bucladesine sodium (JAN)
    C01CX Other cardiac stimulants
      C01CX06 Angiotensinamide
        D02939 Angiotensin amide (USAN)
      C01CX07 Xamoterol [DG:DG00231]
        D06328 Xamoterol (USAN)
        D06329 Xamoterol fumarate (USAN)
      C01CX08 Levosimendan
        D04720 Levosimendan (USAN/INN)
      C01CX09 Angiotensin II
        D00150 Angiotensin II (INN)
        D02014 Angiotensin II (USAN)
        D11142 Angiotensin II acetate (USAN)
      C01CX10 Omecamtiv mecarbil [DG:DG03108]
        D09648 Omecamtiv mecarbil (USAN/INN)
        D11809 Omecamtiv mecarbil hydrochloride hydrate (JAN)
  C01D VASODILATORS USED IN CARDIAC DISEASES
    C01DA Organic nitrates
      C01DA02 Glyceryl trinitrate
        D00515 Nitroglycerin (JP19/USP)
      C01DA04 Methylpropylpropanediol dinitrate
      C01DA05 Pentaerithrityl tetranitrate
        D01721 Pentaerythritol tetranitrate (JAN)
      C01DA07 Propatylnitrate
        D05627 Propatyl nitrate (USAN)
      C01DA08 Isosorbide dinitrate
        D00516 Isosorbide dinitrate (JP19/USP/INN)
      C01DA09 Trolnitrate
        D01756 Trolnitrate phosphate (JAN)
      C01DA13 Eritrityl tetranitrate
        D04051 Erythrityl tetranitrate (USAN)
      C01DA14 Isosorbide mononitrate
        D00630 Isosorbide mononitrate (JP19/USP/INN)
      C01DA20 Organic nitrates in combination
      C01DA38 Tenitramine
        C17719 Tenitramine
      C01DA52 Glyceryl trinitrate, combinations
      C01DA54 Methylpropylpropanediol dinitrate, combinations
      C01DA55 Pentaerithrityl tetranitrate, combinations
      C01DA57 Propatylnitrate, combinations
      C01DA58 Isosorbide dinitrate, combinations
      C01DA59 Trolnitrate, combinations
      C01DA63 Eritrityl tetranitrate, combinations
      C01DA70 Organic nitrates in combination with psycholeptics
    C01DB Quinolone vasodilators
      C01DB01 Flosequinan
        D04195 Flosequinan (USAN/INN)
    C01DX Other vasodilators used in cardiac diseases
      C01DX01 Itramin tosilate
        D07157 Itramin tosilate (INN)
      C01DX02 Prenylamine [DG:DG00232]
        D02383 Prenylamine (USAN/INN)
        D02167 Prenylamine lactate (JAN)
      C01DX03 Oxyfedrine [DG:DG00233]
        D08321 Oxyfedrine (INN)
        D01233 Oxyfedrine hydrochloride (JAN)
      C01DX04 Benziodarone
        D01833 Benziodarone (JAN/INN)
      C01DX05 Carbocromen [DG:DG00234]
        D07619 Carbocromen (INN)
        D01812 Chromonar hydrochloride (USAN)
      C01DX06 Hexobendine
        D04438 Hexobendine (USAN/INN)
      C01DX07 Etafenone [DG:DG00235]
        D07922 Etafenone (INN)
        D01440 Etafenone hydrochloride (JAN)
      C01DX08 Heptaminol [DG:DG00236]
        D07158 Heptaminol (INN)
        D08037 Heptaminol acefyllinate
        D08038 Heptaminol hydrochloride
      C01DX09 Imolamine
        D07159 Imolamine (INN)
      C01DX10 Dilazep [DG:DG00237]
        D07843 Dilazep (INN)
        D02631 Dilazep dihydrochloride hydrate (JP19)
      C01DX11 Trapidil
        D01220 Trapidil (JP19/INN)
      C01DX12 Molsidomine
        D01320 Molsidomine (JAN/USAN/INN)
      C01DX13 Efloxate
        D01135 Efloxate (JAN/INN)
      C01DX14 Cinepazet
        D03507 Cinepazet maleate (USAN)
      C01DX15 Cloridarol
        D07160 Cloridarol (INN)
      C01DX16 Nicorandil
        D01810 Nicorandil (JP19/USAN/INN)
      C01DX18 Linsidomine
        D07161 Linsidomine (INN)
      C01DX19 Nesiritide [DG:DG00238]
        D05147 Nesiritide (USAN/INN)
        D05148 Nesiritide citrate (USAN)
      C01DX21 Serelaxin
        D10488 Serelaxin (USAN/INN)
      C01DX22 Vericiguat
        D11051 Vericiguat (JAN/USAN/INN)
      C01DX51 Itramin tosilate, combinations
      C01DX52 Prenylamine, combinations
      C01DX53 Oxyfedrine, combinations
      C01DX54 Benziodarone, combinations
  C01E OTHER CARDIAC PREPARATIONS
    C01EA Prostaglandins
      C01EA01 Alprostadil [DG:DG00239]
        D00180 Alprostadil (JP19/USP/INN)
        D02705 Alprostadil alfadex (JP19)
    C01EB Other cardiac preparations
      C01EB02 Camphora [DG:DG00240]
        D00098 Camphor (USP)
        D06392 d-Camphor (JP19)
      C01EB03 Indometacin [DG:DG00241]
        D00141 Indomethacin (USP)
        D01565 Indometacin farnesil (JAN)
        D02110 Indomethacin sodium (USP)
      C01EB04 Crataegus glycosides
      C01EB05 Creatinolfosfate
        D07162 Creatinolfosfate (INN)
      C01EB06 Fosfocreatine
        C02305 Phosphocreatine
      C01EB07 Fructose 1,6-diphosphate
      C01EB09 Ubidecarenone
        D01065 Ubidecarenone (JP19/INN)
      C01EB10 Adenosine [DG:DG00243]
        D00045 Adenosine (JAN/USP)
        D02300 Adenosine triphosphate disodium hydrate (JAN)
        D02769 Adenosine phosphate (USAN/INN)
        D08646 Triphosadenine (DCF)
        D08647 Triphosadenine disodium salt
      C01EB11 Tiracizine
        D07164 Tiracizine (INN)
      C01EB13 Acadesine
        D02742 Acadesine (USAN/INN)
      C01EB15 Trimetazidine [DG:DG00244]
        D08642 Trimetazidine (INN)
        D01606 Trimetazidine hydrochloride (JP19)
      C01EB16 Ibuprofen [DG:DG00245]
        D00126 Ibuprofen (JP19/USP/INN)
        D01122 Ibuprofen piconol (JP19/USAN)
        D04490 Ibuprofen aluminum (USAN)
        D06606 Ibuprofen lysine (USAN)
        D08058 Ibuprofen arginine salt
        D08059 Ibuprofen sodium
        D09760 Ibuprofen sodium (USAN)
        D12597 Ibuprofen trelamine (USAN)
        D12598 Ibuprofen trelamine hydrochloride (USAN)
      C01EB17 Ivabradine [DG:DG00246]
        D07165 Ivabradine (USAN/INN)
        D08095 Ivabradine hydrochloride (JAN/USAN)
      C01EB18 Ranolazine [DG:DG00247]
        D05700 Ranolazine (USAN/INN)
        D05701 Ranolazine hydrochloride (USAN)
      C01EB21 Regadenoson [DG:DG03262]
        D12568 Regadenoson (INN)
        D05711 Regadenoson (USAN)
      C01EB22 Meldonium
        D10504 Meldonium (INN)
      C01EB23 Tiazotic acid
        D10852 Tiazotic acid (INN)
      C01EB24 Mavacamten
        D12265 Mavacamten (JAN/USAN/INN)
      C01EB25 Acoramidis [DG:DG03143]
        D11972 Acoramidis (USAN)
        D11973 Acoramidis hydrochloride (JAN/USAN)
    C01EX Other cardiac combination products
C02 ANTIHYPERTENSIVES
  C02A ANTIADRENERGIC AGENTS, CENTRALLY ACTING
    C02AA Rauwolfia alkaloids [DG:DG01737]
      C02AA01 Rescinnamine
        D00198 Rescinnamine (JAN/INN)
      C02AA02 Reserpine
        D00197 Reserpine (JP19/USP/INN)
      C02AA03 Combinations of rauwolfia alkaloids
      C02AA04 Rauwolfia alkaloids, whole root
        D05705 Rauwolfia serpentina (USP)
      C02AA05 Deserpidine
        D08194 Deserpidine (INN)
      C02AA06 Methoserpidine
        D07166 Methoserpidine (INN)
      C02AA07 Bietaserpine
        D07167 Bietaserpine (prop.INN)
      C02AA52 Reserpine, combinations
        D04265 Reserpine, hydralazine hydrochloride and hydrochlorothiazide
        D04266 Benzylhydrochlorothiazide, Reserpine and Carbazochrome
      C02AA53 Combinations of rauwolfia alkoloids, combinations
      C02AA57 Bietaserpine, combinations
    C02AB Methyldopa
      C02AB01 Methyldopa (levorotatory) [DG:DG00248]
        D08205 Methyldopa (INN)
        D00405 Methyldopa (USP)
      C02AB02 Methyldopa (racemic)
    C02AC Imidazoline receptor agonists
      C02AC01 Clonidine [DG:DG00249]
        D00281 Clonidine (JAN/USP/INN)
        D00604 Clonidine hydrochloride (JP19/USP)
      C02AC02 Guanfacine [DG:DG00250]
        D08031 Guanfacine (INN)
        D00606 Guanfacine hydrochloride (JAN/USP)
      C02AC04 Tolonidine
        D07168 Tolonidine (INN)
      C02AC05 Moxonidine
        D05087 Moxonidine (USAN/INN)
      C02AC06 Rilmenidine
        D08482 Rilmenidine (INN)
  C02B ANTIADRENERGIC AGENTS, GANGLION-BLOCKING
    C02BA Sulfonium derivatives
      C02BA01 Trimetaphan [DG:DG00251]
        C07174 Trimethaphan
        D00612 Trimetaphan camsilate (JAN/INN)
    C02BB Secondary and tertiary amines
      C02BB01 Mecamylamine [DG:DG00252]
        C07511 Mecamylamine
        D00611 Mecamylamine hydrochloride (USP)
    C02BC Bisquaternary ammonium compounds
  C02C ANTIADRENERGIC AGENTS, PERIPHERALLY ACTING
    C02CA Alpha-adrenoreceptor antagonists
      C02CA01 Prazosin [DG:DG00253]
        D08411 Prazosin (INN)
        D00609 Prazosin hydrochloride (JP19/USP)
      C02CA02 Indoramin [DG:DG00254]
        D04531 Indoramin (USAN/INN)
        D04532 Indoramin hydrochloride (USAN)
      C02CA03 Trimazosin [DG:DG00255]
        D08212 Trimazosin (INN)
        D06234 Trimazosin hydrochloride (USAN)
      C02CA04 Doxazosin [DG:DG00256]
        D07874 Doxazosin (INN)
        D00608 Doxazosin mesylate (USP)
      C02CA06 Urapidil [DG:DG00257]
        D01333 Urapidil (JP19/INN)
        D08662 Urapidil hydrochloride
    C02CC Guanidine derivatives
      C02CC01 Betanidine
        D01603 Bethanidine sulfate (JAN/USAN)
      C02CC02 Guanethidine [DG:DG00258]
        D08030 Guanethidine (INN)
        D02237 Guanethidine sulfate (USAN)
        D04382 Guanethidine monosulfate (USP)
      C02CC03 Guanoxan
        D04399 Guanoxan sulfate (USAN)
      C02CC04 Debrisoquine [DG:DG00259]
        C13650 Debrisoquin
        D03664 Debrisoquin sulfate (USAN)
      C02CC05 Guanoclor
        D04386 Guanoclor sulfate (USAN)
      C02CC06 Guanazodine
        D07169 Guanazodine (INN)
      C02CC07 Guanoxabenz
        D04398 Guanoxabenz (USAN/INN)
  C02D ARTERIOLAR SMOOTH MUSCLE, AGENTS ACTING ON
    C02DA Thiazide derivatives
      C02DA01 Diazoxide
        D00294 Diazoxide (JAN/USP/INN)
    C02DB Hydrazinophthalazine derivatives [DG:DG02046]
      C02DB01 Dihydralazine [DG:DG00260]
        D07170 Dihydralazine (INN)
        D07830 Dihydralazine sulfate
      C02DB02 Hydralazine [DG:DG00261]
        D08044 Hydralazine (INN)
        D01302 Hydralazine hydrochloride (JP19/USP)
        D04458 Hydralazine polistirex (USAN)
      C02DB03 Endralazine [DG:DG00262]
        D08254 Endralazine (INN)
        D03994 Endralazine mesylate (USAN)
      C02DB04 Cadralazine
        D01804 Cadralazine (JP19/INN)
    C02DC Pyrimidine derivatives
      C02DC01 Minoxidil
        D00418 Minoxidil (JAN/USP/INN)
    C02DD Nitroferricyanide derivatives
      C02DD01 Nitroprusside [DG:DG00263]
        C07269 Nitroprusside
        D00614 Sodium nitroprusside (USP)
    C02DG Guanidine derivatives
      C02DG01 Pinacidil
        D05482 Pinacidil (USAN)
  C02K OTHER ANTIHYPERTENSIVES
    C02KA Alkaloids, excl. rauwolfia
      C02KA01 Veratrum
    C02KB Tyrosine hydroxylase inhibitors
      C02KB01 Metirosine
        D00762 Metyrosine (USP)
    C02KC MAO inhibitors
      C02KC01 Pargyline [DG:DG00264]
        D08453 Pargyline (INN)
        D02564 Pargyline hydrochloride (USAN)
    C02KD Serotonin antagonists
      C02KD01 Ketanserin [DG:DG00265]
        D02363 Ketanserin (USAN/INN)
        D08099 Ketanserin tartrate
    C02KN Other antihypertensives
      C02KN01 Aprocitentan
        D11441 Aprocitentan (USAN/INN)
      C02KN02 Baxdrostat
        D12789 Baxdrostat (JAN/USAN/INN)
    C02KX Antihypertensives for pulmonary arterial hypertension
      C02KX01 Bosentan [DG:DG00266]
        D07538 Bosentan (INN)
        D01227 Bosentan (USAN)
      C02KX02 Ambrisentan
        D07077 Ambrisentan (JAN/INN)
      C02KX03 Sitaxentan [DG:DG00267]
        D07171 Sitaxentan (USAN/INN)
        D08517 Sitaxentan sodium (USAN)
      C02KX04 Macitentan
        D10135 Macitentan (JAN/USAN)
      C02KX05 Riociguat
        D09572 Riociguat (JAN/USAN/INN)
      C02KX06 Sotatercept
        D09670 Sotatercept (USAN/INN)
      C02KX52 Ambrisentan and tadalafil
      C02KX54 Macitentan and tadalafil
        D12963 Macitentan and tadalafil
  C02L ANTIHYPERTENSIVES AND DIURETICS IN COMBINATION
    C02LA Rauwolfia alkaloids and diuretics in combination
      C02LA01 Reserpine and diuretics
      C02LA02 Rescinnamine and diuretics
      C02LA03 Deserpidine and diuretics
      C02LA04 Methoserpidine and diuretics
      C02LA07 Bietaserpine and diuretics
      C02LA08 Rauwolfia alkaloids, whole root and diuretics
      C02LA09 Syrosingopine and diuretics
      C02LA50 Combination of rauwolfia alkaloids and diuretics incl. other combinations
      C02LA51 Reserpine and diuretics, combinations with other drugs
        D04265 Reserpine, hydralazine hydrochloride and hydrochlorothiazide
        D04266 Benzylhydrochlorothiazide, Reserpine and Carbazochrome
      C02LA52 Rescinnamine and diuretics, combinations with other drugs
      C02LA71 Reserpine and diuretics, combinations with psycholeptics
    C02LB Methyldopa and diuretics in combination
      C02LB01 Methyldopa (levorotatory) and diuretics
        D10267 Methyldopa and hydrochlorothiazide
    C02LC Imidazoline receptor agonists in combination with diuretics
      C02LC01 Clonidine and diuretics
        D10591 Clonidine and chlorthalidone
      C02LC05 Moxonidine and diuretics
      C02LC51 Clonidine and diuretics, combinations with other drugs
    C02LE Alpha-adrenoreceptor antagonists and diuretics
      C02LE01 Prazosin and diuretics
    C02LF Guanidine derivatives and diuretics
      C02LF01 Guanethidine and diuretics
    C02LG Hydrazinophthalazine derivatives and diuretics
      C02LG01 Dihydralazine and diuretics
      C02LG02 Hydralazine and diuretics
      C02LG03 Picodralazine and diuretics
      C02LG51 Dihydralazine and diuretics, combinations with other drugs
      C02LG73 Picodralazine and diuretics, combinations with psycholeptics
    C02LK Alkaloids, excl. rauwolfia, in combination with diuretics
      C02LK01 Veratrum and diuretics
    C02LL MAO inhibitors and diuretics
      C02LL01 Pargyline and diuretics
    C02LN Serotonin antagonists and diuretics
    C02LX Other antihypertensives and diuretics
      C02LX01 Pinacidil and diuretics
  C02N COMBINATIONS OF ANTIHYPERTENSIVES IN ATC-GR. C02
C03 DIURETICS
  C03A LOW-CEILING DIURETICS, THIAZIDES
    C03AA Thiazides, plain [DG:DG01749]
      C03AA01 Bendroflumethiazide
        D00650 Bendroflumethiazide (JAN/USP/INN)
      C03AA02 Hydroflumethiazide
        D00654 Hydroflumethiazide (JAN/USP/INN)
      C03AA03 Hydrochlorothiazide
        D00340 Hydrochlorothiazide (JP19/USP/INN)
      C03AA04 Chlorothiazide [DG:DG00268]
        D00519 Chlorothiazide (JAN/USP/INN)
        D03471 Chlorothiazide sodium (USP)
      C03AA05 Polythiazide
        D00657 Polythiazide (JAN/USAN/INN)
      C03AA06 Trichlormethiazide
        D00658 Trichlormethiazide (JP19/USP/INN)
      C03AA07 Cyclopenthiazide
        D02061 Cyclopenthiazide (JAN/USAN/INN)
      C03AA08 Methyclothiazide
        D00656 Methyclothiazide (JAN/USP/INN)
      C03AA09 Cyclothiazide
        D01256 Cyclothiazide (JAN/USAN/INN)
      C03AA13 Mebutizide
        D07172 Mebutizide (INN)
    C03AB Thiazides and potassium in combination
      C03AB01 Bendroflumethiazide and potassium
      C03AB02 Hydroflumethiazide and potassium
      C03AB03 Hydrochlorothiazide and potassium
      C03AB04 Chlorothiazide and potassium
      C03AB05 Polythiazide and potassium
      C03AB06 Trichlormethiazide and potassium
      C03AB07 Cyclopenthiazide and potassium
      C03AB08 Methyclothiazide and potassium
      C03AB09 Cyclothiazide and potassium
    C03AH Thiazides, combinations with psycholeptics and/or analgesics
      C03AH01 Chlorothiazide, combinations
      C03AH02 Hydroflumethiazide, combinations
    C03AX Thiazides, combinations with other drugs
      C03AX01 Hydrochlorothiazide, combinations
  C03B LOW-CEILING DIURETICS, EXCL. THIAZIDES
    C03BA Sulfonamides, plain
      C03BA02 Quinethazone
        D00461 Quinethazone (JAN/INN)
      C03BA03 Clopamide
        D02460 Clopamide (USAN/INN)
      C03BA04 Chlortalidone
        D00272 Chlorthalidone (USP)
      C03BA05 Mefruside
        D01877 Mefruside (JP19/USAN/INN)
      C03BA07 Clofenamide
        D01822 Clofenamide (JAN/INN)
      C03BA08 Metolazone
        D00431 Metolazone (JAN/USP/INN)
      C03BA09 Meticrane
        D01605 Meticrane (JP19/INN)
      C03BA10 Xipamide
        D06341 Xipamide (USAN)
      C03BA11 Indapamide [DG:DG00269]
        D00345 Indapamide (JP19/USP)
        D06401 Indapamide hydrate
      C03BA12 Clorexolone
        D01436 Clorexolone (JAN/USAN/INN)
      C03BA13 Fenquizone [DG:DG00270]
        D04161 Fenquizone (USAN/INN)
        D07955 Fenquizone potassium salt
      C03BA82 Clorexolone, combinations with psycholeptics
    C03BB Sulfonamides and potassium in combination
      C03BB02 Quinethazone and potassium
      C03BB03 Clopamide and potassium
      C03BB04 Chlortalidone and potassium
      C03BB05 Mefruside and potassium
      C03BB07 Clofenamide and potassium
    C03BC Mercurial diuretics
      C03BC01 Mersalyl
        D08663 Mersalyl (DCF)
    C03BD Xanthine derivatives
      C03BD01 Theobromine
        C07480 Theobromine
    C03BK Sulfonamides, combinations with other drugs
    C03BX Other low-ceiling diuretics
      C03BX03 Cicletanine [DG:DG00271]
        D03487 Cicletanine (USAN/INN)
        D07697 Cicletanine hydrochloride (JAN)
  C03C HIGH-CEILING DIURETICS
    C03CA Sulfonamides, plain
      C03CA01 Furosemide [DG:DG00272]
